MNXR205728: reaction in the MetaNetX namespace

Reaction: GTP (MNXM1103553) + (5)Pppur-Mrna (MNXM1563705) + H(+) (MNXM1) = diphosphate (MNXM11) + G(5)Pppr-Rna (MNXM1563761)
Mass and charge balanced.
Compounds:
- GTP (MNXM1103553; chebi:37565), C10H12N5O14P3, charge -4, SMILES NC1=NC2=C(N=CN2[C@@H]2O[C@H](COP(=O)([O-])OP(=O)([O-])OP(=O)([O-])[O-])[C@@H](O)[C@H]2O)C(=O)N1
- (5)Pppur-Mrna (MNXM1563705; vmhM:M00096), C15H27O22P4*3, charge 0, SMILES [*][C@@H]1O[C@H](COP(=O)(O)O[C@H]2[C@@H](O)[C@H]([*])O[C@@H]2COP(=O)(O)O[C@H]2[C@@H](O)[C@H]([*])O[C@@H]2COP(=O)(O)OP(=O)(O)O)[C@@H](O)[C@H]1O
- H(+) (MNXM1; mnx:PROTON), H, charge 1, SMILES [H+]
- diphosphate (MNXM11; chebi:33019), HO7P2, charge -3, SMILES [H]OP(=O)([O-])OP(=O)([O-])[O-]
- G(5)Pppr-Rna (MNXM1563761; vmhM:M01864), C25H39N5O29P5*3, charge 0, SMILES [*][C@@H]1O[C@H](COP(=O)(O)O[C@H]2[C@@H](O)[C@H]([*])O[C@@H]2COP(=O)(O)O[C@H]2[C@@H](O)[C@H]([*])O[C@@H]2COP(=O)(O)OP(=O)(O)OP(=O)(O)OC[C@H]2O[C@@H](N3C=NC4=C3N=C(N)NC4=O)[C@H](O)[C@@H]2O)[C@@H](O)[C@H]1O

The same reaction in each source database:
- VMH HMR_9508: h + GTP + (5)Pppur-Mrna => Diphosphate + G(5)Pppr-Rna
